An enzyme

Reaction
- D-fructose 6-phosphate + phosphate = acetyl phosphate + D-erythrose 4-phosphate + H2O

Reactions in KEGG
- D-Fructose 6-phosphate + Orthophosphate <=> Acetyl phosphate + D-Erythrose 4-phosphate + H2O (R00761)

Substrates
- D-fructose 6-phosphate; phosphate

Products
- acetyl phosphate; D-erythrose 4-phosphate; H2O

Pathways
- Microbial metabolism in diverse environments (map01120)

Name of this enzyme: fructose-6-phosphate phosphoketolase
EC 4.1.2.22
Class: Lyases > Carbon-carbon lyases > Aldehyde-lyases
Systematic name: D-fructose-6-phosphate D-erythrose-4-phosphate-lyase (adding phosphate; acetyl-phosphate-forming)
Also called: D-fructose-6-phosphate D-erythrose-4-phosphate-lyase (phosphate-acetylating)

Comment
- Also acts on D-xylulose 5-phosphate.

Orthologs
- xylulose-5-phosphate/fructose-6-phosphate phosphoketolase (xfp, xpk, K01621)

History
- EC 4.1.2.22 created 1972

References
- SCHRAMM M et al. Phosphorolytic cleavage of fructose-6-phosphate by fructose-6-phosphate phosphoketolase from Acetobacter xylinum. J Biol Chem 233:1283-8 (1958) PMID:13610828
